Pathway figure: Adjustments in root metabolism promote acclimation to  deficiency
Paper: An RNA-Seq Transcriptome Analysis of Orthophosphate-Deficient White Lupin Reveals Novel Insights into Phosphorus Acclimation in Plants. Jamie A. O’Rourke, et al. Plant Physiol. 2013 Feb;161(2):705-724. PMC3561014, F2
Automatic matches of the figure's words to Homo sapiens gene names (unchecked): HLA-DRB1, MS3, PEPC, C2, CS, MTHFR

Caption: Adjustments in root metabolism promote acclimation to deficiency. Shown are modifications in white lupin cluster root metabolism that facilitate acclimation to deficiency as evidenced by transcript expression. Increased expression in was confirmed by as indicated by fold change in parentheses. Red arrows represent genes known to be up-regulated due to deficiency. Increased Suc metabolism via glycolysis and organic acid production provide carbon for malate and citrate exudation into the rhizosphere. Organic acids lost through exudation are replenished through anaplerotic pathways involving phosphoenolpyruvate carboxylase (PEPC) and a glyoxylate-like cycle malate synthase (MS). One-carbon metabolism is enhanced through a formate and pathway. The pathway contributes to Met and ethylene production. Increased expression of transcripts involved in phospholipid degradation releases for recycling and carbon for acetyl-CoA synthesis. Acetyl-CoA and glyoxylate provide carbon for malate synthesis through malate synthase. Formate may be carboxylated to glyoxylate by a putative glyoxylate synthase (Glox-S). Additional abbreviations are as follows: Suc synthase (SS); phosphoenolpyruvate carboxylase kinase (PEPCK); phosphoenolpyruvate carboxylase carboxykinase (PEPCRK); malate dehydrogenase (MDH); citrate synthase (CS); formamidase (FORM); formate dehydrogenase (FDH); Ala glyoxylate transaminase (AGTA); THF deformylase (THFD); methylene- reductase (MTHFR); S-adenosyl-Met synthase (SAM Synth); aminocyclopropane synthase (ACC Synth); aminocyclopropane oxidase (ACC Oxidase); phospholipase A (PLA1); glycerophosphodiester-phosphodiesterase (GPX-PDE); acid phosphatase (AP); monogalactosyldiacylglycerol synthase (MGDG synthase); sulfoquinovosyltransferase (SQD).
